Relations of Homo sapiens TUBBP5 in Comparative Toxicogenomics Database, through Pathway Commons

TUBBP5 is affected by quercetin [PMID 21632981]; tris(2-butoxyethyl) phosphate [PMID 29024780]; valproic acid [PMID 29154799].